MNXR168527: reaction in the MetaNetX namespace

Reaction: an N-acylethanolamine (MNXM1108253) + a 1,2-diacyl-sn-glycero-3-phosphocholine (MNXM1364390) = 2-(acylamino)ethyl fatty acid (MNXM150442) + a monoacyl-sn-glycero-3-phosphocholine (MNXM151802)
Not balanced or not checked.
Compounds:
- an N-acylethanolamine (MNXM1108253; chebi:52640), C3H6NO2*, charge 0, SMILES [*]C(=O)NCCO
- a 1,2-diacyl-sn-glycero-3-phosphocholine (MNXM1364390; chebi:57643), C10H18NO8P*2, charge 0, SMILES [*]C(=O)OC[C@H](COP(=O)([O-])OCC[N+](C)(C)C)OC([*])=O
- 2-(acylamino)ethyl fatty acid (MNXM150442; chebi:84481), C4H5NO3*2, charge 0, SMILES [*]C(=O)NCCOC([*])=O
- a monoacyl-sn-glycero-3-phosphocholine (MNXM151802; chebi:84465), C8H18NO6P*2, charge 0, SMILES [*]OC[C@H](COP(=O)([O-])OCC[N+](C)(C)C)O[*]

The same reaction in each source database:
- Rhea 44496: an N-acylethanolamine + a 1,2-diacyl-sn-glycero-3-phosphocholine = 2-(acylamino)ethyl fatty acid + a monoacyl-sn-glycero-3-phosphocholine
